1,2-diacyl-sn-glycero-3-phospho-L-serine
========================================

SwissLipids class SLM:000000336.
Abbreviation: PS
Synonyms: Phosphatidylserine
Parent class: 1,2-diacylglycero-3-phospho-L-serine
Formula: C8H11NO10PR2
SMILES: [NH3+][C@@H](COP([O-])(=O)OC[C@@H](COC([*])=O)OC([*])=O)C([O-])=O
ChEBI: CHEBI:57262
Lipid structures in the class: 7059
Found in or acts in: internal side of plasma membrane (Mus musculus)
PMIDs: 10497163, 14975727, 15588231, 15863367, 17948906, 18436785, 18772128, 19014349, 19778899, 20224745, 20727985, 21454556, 21550973, 22496416, 22727700, 23426682, 23532839, 23934110, 24097981, 24706822, 25472445, 26206935

2 H2O + 1,2-diacyl-sn-glycero-3-phospho-L-serine => 2 a carboxylate + sn-glycero-3-phosphoserine + 2 H+ (RHEA:32976), catalysed by PLB1 (Saccharomyces cerevisiae S288c)
1-acyl-sn-glycero-3-phospho-L-serine + Fatty acyl-CoA => CoA + 1,2-diacyl-sn-glycero-3-phospho-L-serine (RHEA:33192), catalysed by MBOAT1 (Homo sapiens)
H2O + ATP + 1,2-diacyl-sn-glycero-3-phospho-L-serine => ADP + 1,2-diacyl-sn-glycero-3-phospho-L-serine + H+ + phosphate (RHEA:38568), catalysed by Atp8a1 (Mus musculus), ABCA1 (Homo sapiens), ABCA7 (Homo sapiens), ATP8A2 (Bos taurus), tat-1 (Caenorhabditis elegans), Atp8b3 (Mus musculus), ATP8B1-TMEM30A (Homo sapiens), ATP8B1-TMEM30B (Homo sapiens), ATP8A2-TMEM30A (Bos taurus)
1,2-diacyl-sn-glycero-3-phospho-L-serine => 1,2-diacyl-sn-glycero-3-phospho-L-serine (RHEA:38664), catalysed by Plscr1 (Mus musculus), Ano6 (Mus musculus), Ano4 (Mus musculus), Ano7 (Mus musculus), Ano9 (Mus musculus), OSH6 (Saccharomyces cerevisiae S288c)
L-serine + 1,2-diacyl-sn-glycero-3-phosphoethanolamine => ethanolamine + 1,2-diacyl-sn-glycero-3-phospho-L-serine (RHEA:27607), catalysed by PTDSS1 (Homo sapiens), PTDSS2 (Homo sapiens)
1,2-diacyl-sn-glycero-3-phosphocholine + L-serine => 1,2-diacyl-sn-glycero-3-phospho-L-serine + choline (RHEA:45089), catalysed by PTDSS1 (Homo sapiens)
Proteins acting on it or on its members in Saccharomyces cerevisiae (strain ATCC 204508 / S288c) (Baker's yeast): PLB1 (Lysophospholipase 1), OSH6 (Oxysterol-binding protein homolog 6)
Proteins acting on it or on its members in Homo sapiens (Human): MBOAT1 (Membrane-bound glycerophospholipid O-acyltransferase 1), ABCA1 (Phospholipid-transporting ATPase ABCA1), ABCA7 (Phospholipid-transporting ATPase ABCA7), PTDSS1 (Phosphatidylserine synthase 1), PTDSS2 (Phosphatidylserine synthase 2), ATP8B1 (Phospholipid-transporting ATPase IC)
Proteins acting on it or on its members in Mus musculus (Mouse): Atp8a1 (Phospholipid-transporting ATPase IA), Plscr1 (Phospholipid scramblase 1), Ano6 (Anoctamin-6), Ano4 (Anoctamin-4), Ano7 (Anoctamin-7), Ano9 (Anoctamin-9), Atp8b3 (Phospholipid-transporting ATPase IK)
Proteins acting on it or on its members in Bos taurus (Bovine): ATP8A2 (Phospholipid-transporting ATPase IB)
Proteins acting on it or on its members in Caenorhabditis elegans: tat-1 (Phospholipid-transporting ATPase tat-1)